Regulon: TPP regulon
Species: Bradyrhizobium japonicum USDA 110
Database: RegPrecise 3
Biological process: Thiamine biosynthesis
Effector: Thiamine pyrophosphate
Regulator family: RF00059
Regulog: TPP - Rhizobiales
Regulator type: RNA regulatory element
Size: 4 genes in 1 operons
Method: comparative genomics reconstruction; positions are relative to the first gene's start codon

Regulated operons:
Operon thiO-thiS-thiG-thiE
  Element: ACCGTTCCGAGGGGT... at -115 (score 70)
  thiO (blr6655): Glycine oxidase ThiO (EC 1.4.3.19)
  thiS (bsr6656): Thiamine biosynthesis protein ThiS
  thiG (blr6657): Thiazole biosynthesis protein ThiG
  thiE (blr6658): Thiamin-phosphate pyrophosphorylase (EC 2.5.1.3)
